glucodigifucoside (cpd22708) in ModelSEED biochemistry

formula C35H54O13, charge 0, mass 682.0; SMILES C[C@H]1O[C@H](O[C@H]2CC[C@@]3(C)[C@H](CC[C@@H]4[C@@H]3CC[C@]3(C)[C@@H](C5=CC(=O)OC5)CC[C@]43O)C2)[C@H](O)[C@@H](O)[C@H]1O[C@@H]1O[C@H](CO)[C@@H](O)[C@H](O)[C@H]1O; InChIKey OQZGLOBKVNEEPK-HWFOAHAPSA-N

MetaCyc CPD-10539

Formed in:
- digiproside + UDP-GLUCOSE <=> UDP + H+ + glucodigifucoside (rxn25863)
- UDP-glucose + digiproside <=> UDP + H+ + glucodigifucoside (rxn37432)